Organism: Mus musculus
Source: miRTarBase
Content: experimentally tested microRNA to target interactions; genes are those of the organism named

Weak evidence from HITS-CLIP, PMID 21258322 (9):
- Col4a4 (collagen, type IV, alpha 4)
- Hacl2 (2-hydroxyacyl-CoA lyase 2)
- Kctd12b (potassium channel tetramerisation domain containing 12b)
- Magt1 (magnesium transporter 1)
- Parvb (parvin, beta)
- Pphln1 (periphilin 1)
- Rab11b (RAB11B, member RAS oncogene family)
- Rnd1 (Rho family GTPase 1)
- Ubxn7 (UBX domain protein 7)

Weak evidence from HITS-CLIP, PMID 23142080 (1):
Fli1

Weak evidence from HITS-CLIP, PMID 23597149 (1):
- Mafb (MAF bZIP transcription factor B)

Weak evidence from HITS-CLIP, PMID 25083871 (2):
Tirap, Ubn2

Weak evidence from HITS-CLIP, PMID 26203562 (1):
Mrpl17

microRNA: mmu-miR-877-5p
